Type: protein
Organism: Homo sapiens

Curated causal relations that act on it:
1. PKA (protein family: PRKACA, PRKACG, PRKACB) down-regulates the activity of [this protein] by phosphorylation at Ser794 (SGGARAKsKSVSFNL), Ser796 (GARAKSKsVSFNLGC).
  Evidence (PMID 21734191; Homo sapiens, HEK-293 cell; done): Together, these results suggest that [this protein] is directly phosphorylated by G(s)/cAMP/PKA at positions S794 and S796. These inhibitory effects were blocked by the protein kinase A (PKA) inhibitors, KT-5720 and H-89, as well as by two point mutations at consensus PKA phosphorylation sites on [this protein] (S794A and S796A).
  Evidence (PMID 21734191; Homo sapiens, HEK-293 cell): We show that [this protein] channels may become directly phosphorylated by PKA at serine residues 794 and 796, and that this phosphorylation abolishes the receptor-operated nonselective cation current mediated by [this protein] channels in HEK-293 cells.
2. PKA (protein family: PRKACA, PRKACG, PRKACB) down-regulates the quantity of [this protein] by phosphorylation at Ser796 (GARAKSKsVSFNLGC).
  Evidence (PMID 21734191; Homo sapiens, HEK-293 cell): Together, these results suggest that [this protein] is directly phosphorylated by G(s)/cAMP/PKA at positions S794 and S796. These inhibitory effects were blocked by the protein kinase A (PKA) inhibitors, KT-5720 and H-89, as well as by two point mutations at consensus PKA phosphorylation sites on [this protein] (S794A and S796A).
3. PRKACA (cAMP-dependent protein kinase catalytic subunit alpha) down-regulates the quantity of [this protein] by phosphorylation at Ser794 (SGGARAKsKSVSFNL).
  Evidence (PMID 21734191; Homo sapiens, HEK-293 cell): Together, these results suggest that [this protein] is directly phosphorylated by G(s)/cAMP/PKA at positions S794 and S796. These inhibitory effects were blocked by the protein kinase A (PKA) inhibitors, KT-5720 and H-89, as well as by two point mutations at consensus PKA phosphorylation sites on [this protein] (S794A and S796A).

Regulated entity: TRPC5
Identifier: Q9UL62
Protein name: Short transient receptor potential channel 5